Working model of the molecular mechanism of APE2-mediated ATR–Chk1 DDR pathway from a defined SSB structure
APE2 promotes DNA damage response pathway from a single-strand break. Yunfeng Lin, et al. Nucleic Acids Res. 2018 Mar 16;46(5):2479-2494. PMC5861430, F8

A working model of the molecular mechanism of APE2-mediated ATR–Chk1 DDR pathway from a defined SSB structure. Please see text for more details.

Possible Homo sapiens genes, matched automatically to the figure's text: SSB, PCNA, ATR, TOPBP1, ATRIP
